Organism: Rattus norvegicus
Source: CORUM 5.0

Subunits:
Dlg4
Grik2

Complex: Dlg4-Grik2 complex